O-GlcNAcylation in pyroptosis
O-GlcNAcylation in novel regulated cell death: ferroptosis, pyroptosis, and necroptosis. Ying-Zi Wang, et al. Cell Death Discov. 2026;12(NA). PMC12804759, F3

O-GlcNAcylation mediated by OGT plays a crucial role in regulating pyroptosis through modifying GSDMD, GSDME, NLRP3, NEK7. The molecular mechanisms of pyrolysis mainly include canonical and noncanonical signaling. PAMPs and DAMPs interact with cytosolic sensor proteins through a typical pathway. Then inflammasome assembly activates caspase-1, activates IL-1β, forms N-GSDMD, releases IL-1β through GSDMD pores, and promotes oligomeric NINJ1. LPS activates caspase-4/5/11, leading to GSDMD cleavage and GSDMD pore formation, resulting in potassium efflux, and LPS can also trigger NLRP3 inflammasome and lead to pyroptosis. GSDME interacts with OGT, and OGT knockdown inhibits O-GlcNAcylation of GSDME in the environment of high glucose. OGT-induced NEK7 O-GlcNAcylation promote chondrocyte pyroptosis via the suppressing interaction between NEK7 and NLRP3

Candidate Homo sapiens genes, from OCR of the figure and alias matching: NLRP3, OGT, GSDME, NEK7, ATF2, GSDMD, STAT3
